MNXR178427: RXN0-443.c

Reaction: formate + PD02936 = MONOMER0-183
Not balanced or not checked.
Compounds:
- formate (MNXM39; chebi:15740), CHO2, charge -1, SMILES [H]C(=O)[O-]
- PD02936 (MNXM588841; seedM:cpd29469)
- MONOMER0-183 (MNXM570864; seedM:cpd29368)

The same reaction in each source database:
- ModelSEED rxn28657 (RXN0-443.c): Formate + PD02936 = MONOMER0-183
